Reaction: NAD+ + scyllo-Inositol <-> NADH + H+ + 2,4,6/3,5-Pentahydroxycyclohexanone (SABIO-RK)

Paracoccus laeviglucosivorans: scyllo-inositol 2-dehydrogenase (NAD+) (EC 1.1.1.370), lgdA (K7ZP76). Source: Single amino acid mutation altered substrate specificity for L-glucose and inositol in scyllo-inositol dehydrogenase isolated from Paracoccus laeviglucosivorans (PMID 31842701).
  - scyllo-Inositol + NAD+ => NADH + 2,4,6/3,5-Pentahydroxycyclohexanone + H+; rate law Michaelis-Menten; recombinant; pH 9; concentration(scyllo-Inositol) 0.005 to 0.04 M, Km(scyllo-Inositol) 0.00822 ± 0.00033 M, kcat 67 ± 1.2 s^-1, Vmax 0.0017 ± 3e-05 katal g^-1, kcat/Km(scyllo-Inositol) 8167 ± 400 M^-1 s^-1, concentration(NAD+) 0.02 M, concentration(unknown compound) 0.01 mg/ml
  - NAD+ + scyllo-Inositol => NADH + 2,4,6/3,5-Pentahydroxycyclohexanone + H+